Relations of Homo sapiens TNR in Comparative Toxicogenomics Database, through Pathway Commons
This database curates links between chemicals and genes. Its gene-to-gene pairs are inferred by rule, often only because both genes are linked to the same chemical, so the cited papers may not show a direct effect.

TNR has its expression controlled by PON1 [PMID 21673326].
TNR is affected by aflatoxin B1 [PMID 27153756]; benzo[a]pyrene [PMID 27901495]; benzo[e]pyrene [PMID 30157460]; bisphenol A [PMID 31601247]; copper(II) sulfate [PMID 19549813]; fulvestrant [PMID 31601247]; ivermectin [PMID 32959892]; lead(0) [PMID 19921347]; methapyrilene [PMID 30157460]; perfluorooctanoic acid [PMID 35266797]; propanal [PMID 26079696]; tamoxifen [PMID 15590111].